The Lactococcin G (Lactococcin G) Family (TC 1.C.25)
====================================================

Transporter Classification Database family. Class 1: Channels/Pores; subclass 1.C: Pore-Forming Toxins (Proteins and Peptides). 1 transport systems.

1.C.25.1.1  Class IIb two peptide bacteriocin Lactococcin G (Oppegard et al., 2007)Gram-positive bacteria Lactococcin G of Lactococcus lactis
  Substrates: water, molecule, polyelectrolyte macromolecule
  Proteins: P36961 - Bacteriocin lactococcin-G subunit alpha - Lactococcus lactis subsp. lactis (Streptococcus lactis) - Secreted; P36962 - Bacteriocin lactococcin-G subunit beta - Lactococcus lactis subsp. lactis (Streptococcus lactis) - Secreted
  Structures: 2JPJ, 2JPL, 2JPK, 2JPM
  PMIDs: 1512201
  Pfam: PF08129, PF11632